Ortholog: galanin
KEGG ortholog K05244
Symbol: GAL

## Pathways
Neuroactive ligand-receptor interaction (map04080)

## Diseases
Familial epilepsy temporal lobe (ETL) (H00809)

## Functional classification
KEGG Orthology (KO) > Brite Hierarchies > Protein families: signaling and cellular processes > Cytokines and neuropeptides
Cytokines and neuropeptides > Neuropeptides > GPCR binding

## Genes in model organisms
Homo sapiens (human): GAL
Mus musculus (house mouse): Gal
Rattus norvegicus (rat): Gal
Danio rerio (zebrafish): gal, gall

## Cross-references
GO: 0031763

## References
Schmidt WE et al. Isolation and primary structure of pituitary human galanin, a 30-residue nonamidated neuropeptide. Proc Natl Acad Sci U S A 88:11435-9 (1991) PMID:1722333
McKnight GL et al. Sequence of human galanin and its inhibition of glucose-stimulated insulin secretion from RIN cells. Diabetes 41:82-7 (1992) PMID:1370155
